Sphingolipid biosynthesis in yeast
The BAR Domain Proteins: Molding Membranes in Fission, Fusion, and Phagy. Gang Ren, et al. Microbiol Mol Biol Rev. 2006 Mar;70(1):37-120. PMC1393252, F8

Sphingolipid biosynthesis in yeast. The yeast sphingolipid biosynthetic pathway indicating the steps blocked by sur1, sur2, sur4, fen1/sur5, and ipt1 mutations that suppress the phenotypes of rvs161 and rvs167 mutants. CoA, coenzyme A; LCB, long-chain base; PI, phosphatidylinositol; Inos-P, inositol-1-P; Cer, ceramide; IPC, inositolphosphorylceramide; MIPC, mannosyl-inositolphoshorylceramide; M(IP)2C, mannosyl-diinositolphoshorylceramide; Man-P-Inos, mannose(α-1,2)inositol-1-P. (Reprinted from reference with permission from Elsevier.)

Candidate Homo sapiens genes, from OCR of the figure and alias matching: EXO1
